hsa-miR-934
Homo sapiens, miRTarBase

Content: experimentally tested microRNA to target interactions; genes are those of the organism named

Repressed targets with strong evidence (2):
- FZD5 (frizzled class receptor 5): Luciferase reporter assay, Western blotting, qRT-PCR; PMID 32459171
- ZFP36 (ZFP36 zinc finger CCCH-type): Luciferase reporter assay (site UCCAGUGUCUCCUGGUAACUGGAA); PMID 37744530

Weak evidence from HITS-CLIP, PMID 23313552 (2):
HYCC2, FZD2

Weak evidence from HITS-CLIP, PMID 23824327 (4):
DDHD1 TIPRL SERPINC1 FAM221B

Weak evidence from PAR-CLIP, HITS-CLIP, PMID 21572407 (1):
TRIM42

Weak evidence from PAR-CLIP, PMID 20371350 (2):
CBX2, PMAIP1

Weak evidence from PAR-CLIP, PMID 21572407 (4):
- GOSR1 (golgi SNAP receptor complex member 1)
- BBS5 (Bardet-Biedl syndrome 5)
- ASB16 (ankyrin repeat and SOCS box containing 16)
- HSBP1 (heat shock factor binding protein 1)

Weak evidence from PAR-CLIP, PMID 22012620 (2):
- ZNF527 (zinc finger protein 527)
- ARL8B (ARF like GTPase 8B)

Weak evidence from PAR-CLIP, PMID 22100165 (1):
- IKBIP (IKBKB interacting protein)

Weak evidence from PAR-CLIP, PMID 23446348 (2):
YWHAZ, RBM33

Weak evidence from PAR-CLIP, PMID 23592263 (1):
- PGAM4 (phosphoglycerate mutase family member 4)

Weak evidence from PAR-CLIP, PMID 27292025 (1):
FREM1

Weak evidence from qRT-PCR, PMID 26472042 (3):
- HIPK2 (homeodomain interacting protein kinase 2)
- HOXA4 (homeobox A4)
- KMT2C (lysine methyltransferase 2C)
